Organism: Caenorhabditis elegans

Sub-pathway: dopamine from L-tyrosine
Step 1 of 2: Tyrosine 3-monooxygenase, gene cat-2, UniProt P90986, EC 1.14.16.2
  (6R)-L-erythro-5,6,7,8-tetrahydrobiopterin + L-tyrosine + O2 = (4aS,6R)-4a-hydroxy-L-erythro-5,6,7,8-tetrahydrobiopterin + L-dopa [RHEA:18201] PMID:21087208
  Cofactors: Fe(2+)
  Regulation: Inhibited by dopamine with an IC(50) of 32.6 uM for the unphosphorylated form and 43.4 uM for the phosphorylated form (PubMed:21087208). Phosphorylation leads to an increase in the catalytic activity (By similarity).
  Location: Cytoplasm, perinuclear region. Cell projection, axon
  Function: Involved in the synthesis of catecholamines, such as dopamine. Has a role in serotonin signaling. Required for normal explorative and foraging behavior. In response to food, involved in promoting the dopamine-mediated suppression of crh-1/CREB1 transcription factor activation in cholinergic SIA neurons (PubMed:19609300). Modulates male mating behavior by controlling the protrusion of copulatory spicules from the tail of males during hermaphrodite vulval location (PubMed:23166505). Plays a role in modulating tap habituation in animals (PubMed:14739932). Plays a role in the learned avoidance behavior of animals exposed to food that induces mitochondrial stress (PubMed:35074444).
Step 2 of 2: Probable aromatic-L-amino-acid decarboxylase, gene hdl-1, UniProt P34751, EC 4.1.1.28
  L-dopa + H(+) = dopamine + CO2 [RHEA:12272]
  5-hydroxy-L-tryptophan + H(+) = serotonin + CO2 [RHEA:18533]
  Cofactors: pyridoxal 5'-phosphate

Pathway: dopamine biosynthesis (catecholamine biosynthesis) in Caenorhabditis elegans.
